CLIP-associating protein 1/2
KEGG ortholog K16578
Symbol: CLASP1_2

[Functional classification]
KEGG Orthology (KO) > Brite Hierarchies > Protein families: genetic information processing > Chromosome and associated proteins
KEGG Orthology (KO) > Brite Hierarchies > Protein families: signaling and cellular processes > Cytoskeleton proteins
Chromosome and associated proteins > Eukaryotic type > Centrosome formation proteins > Microtubules and associated factors > Microtubule-associated proteins
Cytoskeleton proteins > Eukaryotic cytoskeleton proteins > Microtubules > Tubulin-binding proteins > Cytoplasmic linker proteins (CLIPs) > CLIP-associating proteins

[Genes in model organisms]
Homo sapiens (human): CLASP2, CLASP1
Mus musculus (house mouse): Clasp2, Clasp1
Drosophila melanogaster (fruit fly): chb
Caenorhabditis elegans (nematode): cls-1, cls-2, cls-3
Saccharomyces cerevisiae (budding yeast): STU1
Arabidopsis thaliana (thale cress): CLASP
Rattus norvegicus (rat): Clasp2, Clasp1
Danio rerio (zebrafish): clasp1b, clasp2, clasp1a
Schizosaccharomyces pombe (fission yeast): peg1
Oryza sativa japonica (Japanese rice): 4329991, 4331138, 4336347

[References]
Pereira AL et al. Mammalian CLASP1 and CLASP2 cooperate to ensure mitotic fidelity by regulating spindle and kinetochore function. Mol Biol Cell 17:4526-42 (2006) doi:10.1091/mbc.E06-07-0579
